FAD-dependent fumarate reductase
KEGG ortholog K18561
Symbol: FRD
EC: 1.3.8.-

[Functional classification]
- KEGG Orthology (KO) > Not Included in Pathway or Brite > Unclassified: metabolism > Enzymes with EC numbers

[Genes in model organisms]
- Saccharomyces cerevisiae (budding yeast): FRD1, OSM1

[Cross-references]
- COG: COG3573

[References]
- Enomoto K et al. Cloning and sequencing of the gene encoding the soluble fumarate reductase from Saccharomyces cerevisiae. DNA Res 3:263-7 (1996) PMID:8946166
- Arikawa Y et al. Soluble fumarate reductase isoenzymes from Saccharomyces cerevisiae are required for anaerobic growth. FEMS Microbiol Lett 165:111-6 (1998) PMID:9711846
